# yfdC

Organism: Escherichia coli K-12 MG1655
Source: RegulonDB 14.5
Location: 2465301-2466233, forward strand
Promoter sequences: the transcription start is the capital letter

Genes in order:
1. yfdC (b2347): inner membrane protein YfdC

Transcription units:
- yfdC; repressed by GlaR. Weak evidence, PMID 23421615.
